A biochemical reaction

## Equation
S-Adenosyl-L-methionine + myo-Inositol <=> S-Adenosyl-L-homocysteine + D-Bornesitol

## Compounds
  S-Adenosyl-L-methionine (C00019, C15H22N6O5S)
  S-Adenosyl-L-homocysteine (C00021, C14H20N6O5S)
  myo-Inositol (C00137, C6H12O6)
  D-Bornesitol (C03659, C7H14O6)

## Substrate-product pairs
  S-Adenosyl-L-methionine / S-Adenosyl-L-homocysteine (RC00003)
  myo-Inositol / D-Bornesitol (RC00466)

## Pathways
  Inositol phosphate metabolism (map00562)

The reaction described above: S-adenosyl-L-methionine:1D-myo-inositol 1-O-methyltransferase
KEGG reaction R01188

## Enzymes
  inositol 1-methyltransferase (EC 2.1.1.40)

## Comment
  formerly called "myo-Inositol 3-O-methyltransferase" on old nomenclature system of inositol numbering

## Cross-references
  RHEA: 17568
